microRNA: hsa-miR-369-3p
Species: Homo sapiens
Database: DIANA-TarBase

Experimentally supported targets (38):
- ADAM10 (ADAM metallopeptidase domain 10)
- ALDH1A3 (aldehyde dehydrogenase 1 family member A3)
- AP4E1 (adaptor related protein complex 4 subunit epsilon 1)
- ARL2BP (ARF like GTPase 2 binding protein)
- ARL5A (ARF like GTPase 5A)
- ARPP19 (cAMP regulated phosphoprotein 19)
- CBX5 (chromobox 5)
- CCNI (cyclin I)
- CFL2 (cofilin 2)
- CHCHD7 (coiled-coil-helix-coiled-coil-helix domain containing 7)
- CHIC1 (cysteine rich hydrophobic domain 1)
- DUSP1 (dual specificity phosphatase 1)
- GFPT1 (glutamine--fructose-6-phosphate transaminase 1)
- GNG4 (G protein subunit gamma 4)
- GOLGA8B (golgin A8 family member B)
- ICA1 (islet cell autoantigen 1)
- LAMP2 (lysosome associated membrane protein 2)
- LARP1 (La ribonucleoprotein 1, translational regulator)
- LNPK (lunapark, ER junction formation factor)
- LRRC58 (leucine rich repeat containing 58)
- MARCHF6 (membrane associated ring-CH-type finger 6)
- MBNL2 (muscleblind like splicing regulator 2)
- MED12L (mediator complex subunit 12L)
- NEUROD1 (neuronal differentiation 1)
- NOL8 (nucleolar protein 8)
- PHC3 (polyhomeotic homolog 3)
- PITPNC1 (phosphatidylinositol transfer protein cytoplasmic 1)
- PTCH1 (patched 1)
- SIL1 (SIL1 nucleotide exchange factor)
- SLC30A1 (solute carrier family 30 member 1)
- SLC39A10 (solute carrier family 39 member 10)
- SMC1A (structural maintenance of chromosomes 1A)
- SMNDC1 (survival motor neuron domain containing 1)
- SOD2 (superoxide dismutase 2)
- STARD8 (StAR related lipid transfer domain containing 8)
- SYNGR2 (synaptogyrin 2)
- TMEM200C (transmembrane protein 200C)
- TXNL1 (thioredoxin like 1)
